MCTS1 (malignant T cell amplified sequence 1)
Signalling relations curated in SPIKE. Organism: Homo sapiens.

Interacts with: TSC22D1 (IP) [PMID 17353931]; UBAC1 (Y2H) [PMID 17145710, 17353931]; VHL (Y2H) [PMID 17145710]; SERINC3 (IP) [PMID 17353931]; SLC35B2 (Y2H) [PMID 17145710, 17353931]; TRAF6 (IP) [PMID 17353931]; DENR (IP) [PMID 16169070]; DEGS1 (IP) [PMID 17353931]; HLA-B (Y2H) [PMID 17145710, 17353931]; DAPK2 (Y2H) [PMID 16169070]; AP1S1 (IP) [PMID 17353931]